Regulator: SMCHD1 (structural maintenance of chromosomes flexible hinge domain containing 1)
Species: Homo sapiens
Database: CollecTRI2
Regulator class: candidate transcription cofactor
Content: signed links from curated resources and from text mining of abstracts (ExTRI2); counts in brackets are statements of an increase or a decrease

Activated targets (1):
- SKP2 (S-phase kinase associated protein 2): ExTRI2; PMID 29900695

Repressed targets (3):
- DUX4 (double homeobox 4): ExTRI2 (5 up, 20 down); PMID 24075187, 24838473, 36800423, 23143600, 34880314, 31794465, 32467133, 31676591 and 11 more
- LRIF1 (ligand dependent nuclear receptor interacting factor 1): ExTRI2; PMID 37380887, 32467133
- KCNQ1 (potassium voltage-gated channel subfamily Q member 1): ExTRI2; PMID 31941450

Targets with no sign in the literature, given a positive sign by the database's default rules (2):
- GH1 (growth hormone 1): ExTRI2; PMID 24818964, 31941450
- HPRT1 (hypoxanthine phosphoribosyltransferase 1): ExTRI2; PMID 18425126
